A KEGG ortholog group

## Pathways
- ABC transporters (map02010)
- Two-component system (map02020)
- Quorum sensing (map02024)

## Functional classification
- KEGG Orthology (KO) > Brite Hierarchies > Protein families: signaling and cellular processes > Transporters
- Transporters > ABC transporters, prokaryotic type > ABC-2 type and other transporters > Lantibiotic transporter

The ortholog described above: lantibiotic transport system permease protein
KEGG ortholog K20494
Symbol: epiG

## Cross-references
- COG: COG3846
- TC: 3.A.1

## References
- Peschel A and Gotz F. Analysis of the Staphylococcus epidermidis genes epiF, -E, and -G involved in epidermin immunity. J Bacteriol 178:531-6 (1996) PMID:8550476
